MNXR191651: reaction in the MetaNetX namespace

Reaction: 3-[(2R)-3,5-dioxo-4-[(2E.4S,6S,8E,10E,12E)-4,6,12-trimethyltetradeca-2,8,10,12-tetraenoyl]pyrrolidin-2-yl]-2-hydroxy-2-methylpropanoate + H(+) = sch210971
Mass and charge balanced.
Compounds:
- 3-[(2R)-3,5-dioxo-4-[(2E.4S,6S,8E,10E,12E)-4,6,12-trimethyltetradeca-2,8,10,12-tetraenoyl]pyrrolidin-2-yl]-2-hydroxy-2-methylpropanoate (MNXM1106919; seedM:cpd35608), C25H33NO6, charge -2, SMILES C/C=C(C)/C=C/C=C/C[C@H](C)C[C@H](C)/C=C/C(=O)C1=C([O-])[C@@H](CC(C)(O)C(=O)[O-])NC1=O
- H(+) (MNXM1; mnx:PROTON), H, charge 1, SMILES [H+]
- sch210971 (MNXM1370969; seedM:cpd33564), C25H34NO6, charge -1, SMILES C/C=C(/C)[C@@H]1C=C[C@@H]2C[C@H](C)C[C@H](C)[C@H]2[C@@H]1C(=O)C1C(=O)N[C@H](C[C@](C)(O)C(=O)[O-])C1=O

The same reaction in each source database:
- ModelSEED rxn43867: 3-[(2R)-3,5-dioxo-4-[(2E.4S,6S,8E,10E,12E)-4,6,12-trimethyltetradeca-2,8,10,12-tetraenoyl]pyrrolidin-2-yl]-2-hydroxy-2-methylpropanoate = sch210971
